2-carboxy-L-lyxonate + H(+) = L-lyxonate + CO2
Rhea reaction RHEA:64216

Left side:
- 2-carboxy-L-lyxonate: CHEBI:149765; formula C6H8O8, charge -2; SMILES O=C([O-])C(O)(C(=O)[O-])[C@H](O)[C@@H](O)CO
- H(+) [hydron]: CHEBI:15378; formula H, charge 1; SMILES [H+]
Right side:
- L-lyxonate: CHEBI:145753; formula C5H9O6, charge -1; SMILES O=C([O-])[C@H](O)[C@H](O)[C@@H](O)CO
- CO2 [carbon dioxide]: CHEBI:16526; formula CO2, charge 0; SMILES O=C=O
Reaction SMILES (left to right): O=C([O-])C(O)(C(=O)[O-])[C@H](O)[C@@H](O)CO.[H+]>>O=C([O-])[C@H](O)[C@H](O)[C@@H](O)CO.O=C=O
Status: approved, chemically balanced.
Cross-references: MetaCyc RXN-21401

Enzymes curated in Swiss-Prot (1 proteins, 1 organisms):
- Cupriavidus necator (strain ATCC 17699 / DSM 428 / KCTC 22496 / NCIMB 10442 / H16 / Stanier 337) (Ralstonia eutropha): clxD, 2-carboxy-L-lyxonate decarboxylase (Q0K4Q7; physiological direction left-to-right; experimental; PMID:31917558)

Literature: PMID:31917558
